Caption: The brief interactions between blood circulation and the liver are depicted. The gut microbiota might contribute to the systemic metabolic disorder. PTX administration could upregulate the expression of genes and proteins related to fatty acid β-oxidation and thereby ameliorate the fatty liver in the mice with combined NAFLD and T2D. Furthermore, the glycolysis pathway and BCAA-related pathways could be upregulated by PTX. The red and yellow arrows represent significant (P < 0.05) and moderate (P > 0.05) changes induced by PTX. The arrow direction indicates PTX-induced upregulation or downregulation.
Paper: Pentoxifylline ameliorates non-alcoholic fatty liver disease in hyperglycaemic and dyslipidaemic mice by upregulating fatty acid β-oxidation. Jia-Hung Ye, et al. Sci Rep. 2016;6:33102. PMC5017161, F6
Pathway figure: Pentoxifylline ameliorates non-alcoholic fatty liver disease in hyperglycaemic and dyslipidaemic mice by upregulating fatty acid Beta-oxidation
